Pyridoxine 5'-phosphate biosynthesis in Shewanella sediminis (strain HAW-EB3)

Class: Cofactor biosynthesis

Sub-pathway: pyridoxine 5'-phosphate from D-erythrose 4-phosphate
Step 2 of 5: Erythronate-4-phosphate dehydrogenase, gene pdxB (Ssed_1649), UniProt A8FTT7, EC 1.1.1.290
  4-phospho-D-erythronate + NAD(+) = (R)-3-hydroxy-2-oxo-4-phosphooxybutanoate + NADH + H(+) [RHEA:18829]
  Location: Cytoplasm
  Evidence for the pathway: by sequence model
Step 3 of 5: Phosphoserine aminotransferase, gene serC (Ssed_2302), UniProt A8FVN8, EC 2.6.1.52
  O-phospho-L-serine + 2-oxoglutarate = 3-phosphooxypyruvate + L-glutamate [RHEA:14329]
  4-(phosphooxy)-L-threonine + 2-oxoglutarate = (R)-3-hydroxy-2-oxo-4-phosphooxybutanoate + L-glutamate [RHEA:16573]
  Cofactors: pyridoxal 5'-phosphate
  Location: Cytoplasm
  Evidence for the pathway: by sequence model
